Caption: Two primary COX enzyme isoforms (COX-1 and COX-2) catalyze the rate-limiting step of PG formation: the conversion of AA into the intermediate metabolite PGG2, which is further metabolized by different synthases to generate distinct PGs. The specific action of the different PGs in a particular type of tissue predominantly depends on the cell type-specific expression of their specific receptors and on their biosynthesis. NSAIDs (both traditional and COX-2 selective inhibitors, named coxibs) act by the inhibiting COX-dependent prostanoid generation. Innovative anti-inflammatory and anti-cancer strategies are based on the selective delivery of drugs affecting COX-2 activity or expression to specific tissues or by the use of selective inhibitors of mPGES-1, which by suppressing PGE2 might augment the protective vascular PGI2 biosynthesis. In addition, since in CRC COX-2 overexpression is controlled at post-transcriptional level through changes in its mRNA stability by miRNAs, the design of therapeutics affecting this pathway may lead to innovative therapeutic strategies in CRC.AA, arachidonic acid); COX, cyclooxygenase; Prostaglandin G2 (PGG2); TXA2 (thromboxane); PGI2 (prostacyclin); PGD2 (prostaglandin D2); PGF2α(prostaglandin F2α); TXS(TXA2 synthase); PGIS (PGI2 synthase); hematopoietic/lipocalin-type PGD synthase; prostaglandin F2a synthase; m(microsomal) or c(cytoplasmatic) PGES (PGE2 syntase); TP (TXA2 receptor); IP (PGI2 receptor); EP1-4 (PGE2 receptor); DP1-2 (PGD2 receptors); FP (PGF2a receptors); colorectal cancer (CRC)
Paper: Chapter 2: Mechanistic Aspects of COX-2 Expression in Colorectal Neoplasia. Dan A. Dixon, et al. Recent Results Cancer Res. ;191:7-37. PMC3477597, F1
Pathway figure: Chapter 2: Mechanistic Aspects of COX-2 Expression in Colorectal Neoplasia
